cis-hexadec-7-enoyl-acp (cpd16625) in ModelSEED biochemistry

Formed in:
- NADH + trans,cis-hexadec-2,7-enoyl-acp <=> NAD + cis-hexadec-7-enoyl-acp (rxn12316)
Consumed in:
- H2O + cis-hexadec-7-enoyl-acp <=> ACP + cis-hexadec-7-enoate (rxn12320)
- Malonyl-acyl-carrierprotein- + cis-hexadec-7-enoyl-acp <=> CO2 + ACP + cis-3-oxooctadec-9-enoyl-acp (rxn12327)
- 0.1 hexadecanoyl-acp + 0.2 cis-hexadec-7-enoyl-acp + 0.1 octadenoyl-acp + 0.6 cis-octadec-9-enoyl-acp <=> generic acyl-acp for phospholipids (rxn12338)
- 0.022 Myristoyl-ACP + 0.717 hexadecanoyl-acp + 0.052 cis-hexadec-7-enoyl-acp + 0.06 octadenoyl-acp + 0.149 cis-octadec-9-enoyl-acp <=> generic acyl-acp for triacylglycerols (rxn12342)